RHEA:88919: (2E)-N-(dodecanoyl)-2-dehydrotyrosine + ATP = (E)-undecyltyrazolone + AMP + diphosphate

Left side:
- (2E)-N-(dodecanoyl)-2-dehydrotyrosine [(2E)-N-(dodecanoyl)-2-dehydrotyrosine(1-)]: CHEBI:747711; formula C21H30NO4, charge -1
- ATP [ATP(4−)]: CHEBI:30616; formula C10H12N5O13P3, charge -4; SMILES Nc1ncnc2c1ncn2[C@@H]1O[C@H](COP(=O)([O-])OP(=O)([O-])OP(=O)([O-])[O-])[C@@H](O)[C@H]1O
Right side:
- (E)-undecyltyrazolone: CHEBI:747670; formula C21H29NO3, charge 0
- AMP [adenosine 5'-monophosphate(2−)]: CHEBI:456215; formula C10H12N5O7P, charge -2; SMILES Nc1ncnc2c1ncn2[C@@H]1O[C@H](COP(=O)([O-])[O-])[C@@H](O)[C@H]1O
- diphosphate [diphosphate(3−)]: CHEBI:33019; formula HO7P2, charge -3; SMILES O=P([O-])([O-])OP(=O)([O-])O
Status: approved, chemically balanced.
Cross-references: MetaCyc RXN-25844
Specific form of: a (2E)-N-acyl-2-dehydrotyrosine + ATP = an (E)-alkyltyrazolone + AMP + diphosphate (RHEA:88263)

Literature: PMID:37328106, PMID:34099916
